NDRG2
Organism: Homo sapiens

Complexes listed under this subunit:
1. NDRG2 x3 [PDB; PDB:2xmr, PDB:2xmq]